STX4: pathway-derived functional interactions
Reactome functional interaction network. Organism: Homo sapiens.

- STX4 acts on [activation, shared input] SLC2A4.
- STX4 acts on [activation] AQP3, AQP5, LNPEP.
- STX4 acts on and is acted on by [catalysis, same complex, same reaction, shared input] VAMP2.
- STX4 acts on and is acted on by [catalysis, same complex, shared input] SNAP23, VAMP7, VAMP8.
- STX4 is acted on by [activation] CDH1, CTNNA1, CTNNB1, CTNND1.
- STX4 is acted on by [catalysis] PRKCA, PRKCB, PRKCG.
- STX4 is functionally linked, without direction, to [same complex, shared input] CALR, SEC22B, TAP1, TAP2, TAPBP, TXLNA.
- STX4 is functionally linked, without direction, to [same complex] STXBP3, STXBP4.
- STX4 is functionally linked, without direction, to [same reaction] CALM3, EXOC3, EXOC4, RHOQ, TRIP10.
- STX4 is functionally linked, without direction, to [shared input] ASPSCR1.